Curated chemical-gene interactions, Comparative Toxicogenomics Database
Organism: Homo sapiens

The compound results in decreased activity of protein:
- HSD3B1 (PMID 36470526)

Compound: bis(8-quinolinolato)copper(II) (MeSH C047488)
